EC 1.13.12.7: firefly luciferase (BRENDA) (part 7 of 7)

Salehi-Sedeh, H.; Ataei, F.; Jarchi, S.; Hamidi, R.; Hosseinkhani, S. Effect of mutation at positively charged residues (K329 and R330) in a flexible region of firefly luciferase on structure and kinetic properties (2019), Enzyme Microb. Technol., 131, 109424 .
Organisms: Photinus pyralis
Protein: P08659
Natural substrates and products: D-firefly luciferin + O2 + ATP -> firefly oxyluciferin + CO2 + AMP + diphosphate + hv
KM: 0.006 mM for D-firefly luciferin (pH 7.8, 25°C, wild-type enzyme); 0.0225 mM for D-firefly luciferin (pH 7.8, 25°C, mutant enzyme K329I); 0.05 mM for ATP (pH 7.8, 25°C, wild-type enzyme); 0.05 mM for ATP (pH 7.8, 25°C, mutant enzyme R330Q); 0.075 mM for ATP (pH 7.8, 25°C, mutant enzyme K329I); 0.1421 mM for D-firefly luciferin (pH 7.8, 25°C, mutant enzyme R330Q)
Variants: K329I (point mutation does not affect the orientation of critical residues in bioluminescence color determination. Thermostability and Km value for luciferin are decreased as compared to wild type enzyme. Intrinsic fluorescence and far-UV CD intensity in K329I mutant is decreased. Realative activity as compared to wild-type enzyme is 32%); R330Q (point mutation does not affect the orientation of critical residues in bioluminescence color determination. Thermostability and Km value for luciferin are decreased as compared to wild type enzyme. Increase in tryptophan fluorescence intensity and secondary structure content for R330Q as compared with wild type. Realative activity as compared to wild-type enzyme is 23%)
pH optimum: 7.5-8 (pH 7.8, 25°C, mutant enzyme K329I); 7.5-8 (pH 7.8, 25°C, wild-type enzyme); 8 (pH 7.8, 25°C, mutant enzyme R330Q)
Temperature optimum: 25 °C (wild-type enzyme and mutant enzymes R330Q and K329I)

Yousefi, F.; Ataei, F.; Mortazavi, M.; Hosseinkhani, S. Bifunctional role of leucine 300 of firefly luciferase in structural rigidity (2017), Int. J. Biol. Macromol., 101, 67-74 .
Organisms: Lampyris turkestanicus
Protein: Q5UFR2
Natural substrates and products: D-firefly luciferin + O2 + ATP -> firefly oxyluciferin + CO2 + AMP + diphosphate + hv
KM: 10 mM for D-firefly luciferin (pH and temperature not specified in the publication, mutant enzyme L300K); 12.5 mM for D-firefly luciferin (pH and temperature not specified in the publication, wild-type enzyme); 14 mM for D-firefly luciferin (pH and temperature not specified in the publication, mutant enzyme L300R); 25 mM for D-firefly luciferin (pH and temperature not specified in the publication, mutant enzyme L300E); 83 mM for ATP (pH and temperature not specified in the publication, wild-type enzyme); 88 mM for ATP (pH and temperature not specified in the publication, mutant enzyme L300K); 100 mM for ATP (pH and temperature not specified in the publication, mutant enzyme L300R); 140 mM for ATP (pH and temperature not specified in the publication, mutant enzyme L300E)
Variants: L300E (specific activity is increased and Km-value is increased about 1.7fold compared with the wild-type enzyme); L300K (relative stability of mutant luciferase increases compared with native luciferase, mutation causes no effects on bioluminescence spectrum); L300R (relative stability of mutant luciferase increases compared with native luciferase, mutation causes no effects on bioluminescence spectrum, specific activity is increased as compared to wild-type enzyme)
pH optimum: 8 (wild-type enzyme, mutant enzyme L300K, mutant enzyme L300E and mutant enzyme L300R)
Temperature optimum: 25 °C (wild-type enzyme, mutant enzyme L300K and mutant enzyme L300E); 30 °C (mutant enzyme L300R)
Cloning: expression in Escherichia coli

Bessho-Uehara, M.; Oba, Y. Identification and characterization of the Luc2-type luciferase in the Japanese firefly, Luciola parvula, involved in a dim luminescence in immobile stages (2017), Luminescence, 32, 924-931 .
Organisms: Luciola parvula
Protein: A0A146IHP8, LpLuc1 (H1AD95)
Natural substrates and products: D-firefly luciferin + O2 + ATP -> firefly oxyluciferin + CO2 + AMP + diphosphate + hv
KM: 0.00244 mM for D-firefly luciferin (pH 8.0, 25°C); 0.018 mM for D-firefly luciferin (pH 8.0, 25°C); 0.123 mM for ATP (pH 8.0, 25°C); 0.428 mM for ATP (pH 8.0, 25°C)
Source tissue: egg; larva; larva (last instar larva); especially high expression in the adult male, no expression of LpLuc1 in eggs is detected under experimental conditions; no expression of LpLuc2 in the larva and adult male is detected under experimental conditions; pupa; pupa (especially high expression in the pupa and adult female)
Molecular weight: 60100 Da (calculated from sequence); 60353 Da (calculated from sequence)
pI: 6.4 (calculated from sequence); 8.14 (calculated from sequence)
Cloning: expression in Escherichia coli
Names used: LpLuc1; LpLuc2; Luc1-type luciferase; Luc2-type luciferase

Wuensch, D.; Scheve, S.; Weiten, A.; Kalvelage, K.; Rabus, R. Luciferase-based determination of ATP/NAD(H) pools in a marine (environmental) bacterium (2022), Microb. Physiol., 32, 122-134 .
Organisms: Phaeobacter inhibens, Phaeobacter inhibens DSM 17395
Application: analysis luciferase-based determination of ATP/NAD(H) pools in combination with a microplate reader and the marine model bacterium Phaeobacter inhibens. Grey multiwell plates best balance sensitivity and crosstalk, and optimal incubation times are 5 min and 30 min for the ATP and NAD(H) assay, respectively, together allowing limits of detection of 0.042, 0.470 and 0.710 nM for ATP, NAD+, and NADH, respectively Phaeobacter inhibens [Phaeobacter inhibens]

Smirnova, D.V.; Ugarova, N.N. Firefly luciferase-based fusion proteins and their applications in bioanalysis (2017), Photochem. Photobiol., 93, 436-447 .
Organisms: Aquatica lateralis, Luciola mingrelica, Photinus pyralis
Protein: Q01158 [Aquatica lateralis]; Q26304 [Luciola mingrelica]; P08659 [Photinus pyralis]
Natural substrates and products: D-firefly luciferin + O2 + ATP -> firefly oxyluciferin + CO2 + AMP + diphosphate + hv [Photinus pyralis, Luciola mingrelica, Aquatica lateralis]
Application: molecular biology (firefly luciferase is widely used in molecular biology and bioanalytical systems as a reporter molecule due to the high quantum yield of the bioluminescence, availability of stable mutant forms of the enzyme with prescribed spectral characteristics and abundance of bacterial expression systems suitable for production of recombinant proteins in limitless quantities. Fusion proteins of luciferase are described with biotin-binding domain and treptavidin, with proteins A and G, antibodies, with DNA- and RNA-binding proteins, as well as fusion proteins designed for BRET systems. The firefly luciferase-based fusion proteins are represented as an effective tool for the development of different bioanalytical systems such as (1) systems in which luciferase is attached to the surface of the target and the bioluminescence signal is detected from the specific complexes formed, (2) BRET-based systems, in which the specific interaction induces changes in the bioluminescence spectrum, and (3) systems that use modified or split luciferases, in which the luciferase activity changes under the action of the analyte. All these systems have wide application in biochemical analysis of physiologically important compounds, for the detection of pathogenic bacteria and viruses, for evaluation of protein-protein interactions, assaying of metabolites involved in cell communication and cell signaling) [Photinus pyralis, Luciola mingrelica, Aquatica lateralis]

Mitani, Y.; Futahashi, R.; Liu, Z.; Liang, X.; Ohmiya, Y. Tibetan firefly luciferase with low temperature adaptation (2017), Photochem. Photobiol., 93, 466-472 .
Organisms: Pyrocoelia sp. RF-2016
Protein: A0A1J1DSP4
Natural substrates and products: D-firefly luciferin + O2 + ATP -> firefly oxyluciferin + CO2 + AMP + diphosphate + hv
Substrates and products: D-firefly luciferin + O2 + ATP -> firefly oxyluciferin + CO2 + AMP + diphosphate + hv (the emission peak of this luciferase is 556 nm at pH 8.0, while it shifts to 606 nm at pH 6.0)
KM: 0.023 mM for D-firefly luciferin (pH 7.5, temperature not specified in the publication); 0.154 mM for ATP (pH 7.5, temperature not specified in the publication)
Source tissue: photophore (specifically expressed in the light organ)
Subunits: x * 63000, SDS-PAGE
Molecular weight: 63000 Da (SDS-PAGE)
pH optimum: 7-7.5
Temperature optimum: 10 °C (the activity of Pyrocoelia sp. RF-2016 at 10°C is about 1.3times stronger than the Pyrocoelia pyralis luciferase activity at 25°C)
Thermal stability: 37 °C (10 min, complete loss of activity)
Cloning: expression in Escherichia coli BL21 Star (DE3)

Liu, G.C.; Zhang, R.; Hou, Q.B.; He, J.W.; Dong, Z.W.; Zhao, R.P.; Wang, W.; Li, X.Y. Cloning and characterization of luciferase from the chinese firefly Lamprigera yunnana (2019), Photochem. Photobiol., 95, 1186-1194 .
Organisms: Lamprigera yunnana, Photinus pyralis
Protein: A0A4D6FG55 [Lamprigera yunnana]; P08659 [Photinus pyralis]
Natural substrates and products: D-firefly luciferin + O2 + ATP -> firefly oxyluciferin + CO2 + AMP + diphosphate + hv [Photinus pyralis, Lamprigera yunnana]
KM: 0.04639 mM for D-firefly luciferin (pH 7.5, 25°C) [Photinus pyralis]; 0.05846 mM for ATP (pH 7.5, 25°C) [Photinus pyralis]; 0.061 mM for D-firefly luciferin (pH 7.5, 25°C) [Lamprigera yunnana]; 0.122 mM for ATP (pH 7.5, 25°C) [Lamprigera yunnana]
pH optimum: 7.8 [Lamprigera yunnana]
Temperature optimum: 30 °C [Photinus pyralis]; 37 °C [Lamprigera yunnana]
Thermal stability: 55 °C (complete inactivation) [Photinus pyralis, Lamprigera yunnana]

BRENDA reference 765522
Organisms: Pyrocoelia atripennis
Protein: A0A1Q2T837, A0A1Q2U2F7
Natural substrates and products: D-firefly luciferin + O2 + ATP -> firefly oxyluciferin + CO2 + AMP + diphosphate + hv
Function: evolution (two paralogous firefly luciferase genes, Luc1 and Luc2. Both gene products have luciferase activity to emit green light. Only Luc1 exhibits spectral pH-sensitivity. Phylogenetic analysis suggests that the pH-sensitivity is developed during the course of the evolution of Luc1 lineage)
Source tissue: egg (isoenzyme Luc2); lantern (isoenzyme Luc1); larva (expression of PatLuc2 is detected very faintly in the larvae); larva (isoenzyme Luc1); prepupa (isoenzyme Luc1); prepupa (weak expression, isoenzyme Luc2); pupa (isoenzyme Luc1); pupa (of both sexes, isoenzyme Luc2)
Cloning: Escherichia coli BL21 (DE3)
Names used: Luc1; Luc2

Viviani, V.R.; Pelentir, G.F.; Oliveira, G.; Tomazini, A.; Bevilaqua, V.R. Role of E270 in pH- and metal-sensitivities of firefly luciferases (2020), Photochem. Photobiol. Sci., 19, 1548-1558 .
Organisms: Amydetes vivianii
Protein: A0A3F2YLV6
Natural substrates and products: D-firefly luciferin + O2 + ATP -> firefly oxyluciferin + CO2 + AMP + diphosphate + hv
Substrates and products: D-firefly luciferin + O2 + ATP -> firefly oxyluciferin + CO2 + AMP + diphosphate + hv (the enzyme display a typical change in bioluminescence color to red at acidic pH, high temperatures and in the presence of heavy metals)
KM: 0.0025 mM for D-firefly luciferin (pH 8.0, 22°C, mutant enzyme E270A); 0.004 mM for D-firefly luciferin (pH 8.0, 22°C, mutant enzyme E270G); 0.005 mM for ATP (pH 8.0, 22°C, mutant enzyme E270A); 0.009 mM for ATP (pH 8.0, 22°C, wild-type enzyme); 0.009 mM for D-firefly luciferin (pH 8.0, 22°C, wild-type enzyme); 0.017 mM for ATP (pH 8.0, 22°C, mutant enzyme E270G)
kcat: for ATP (kinetic properties of luciferase and E270 mutants); for D-firefly luciferin (kinetic properties of luciferase and E270 mutants)
kcat/KM: for ATP (kinetic properties of luciferase and E270 mutants); for D-firefly luciferin (kinetic properties of luciferase and E270 mutants)
Variants: E270A (the mutation drastically decreases the spectral pH-sensitivity, and extends the activity profile above pH 9.0. These mutations also decrease the sensitivity to metals such as zinc, mercury and cadmium. The mutation may unwind a turn of the alpha-helix-10, indirectly increasing the interaction of the pH-sensor and other residues at the bottom of the luciferin binding site, stabilizing the green light emitting conformation); E270G (the mutation drastically decreases the spectral pH-sensitivity, and extends the activity profile above pH 9.0. These mutations also decrease the sensitivity to metals such as zinc, mercury and cadmium. The mutation may unwind a turn of the alpha-helix-10, indirectly increasing the interaction of the pH-sensor and other residues at the bottom of the luciferin binding site, stabilizing the green light emitting conformation)
pH optimum: 8 (assay at)
Temperature optimum: 22 °C (assay at)
Cloning: expression in Escherichia coli BL21-DE3 cells

Carvalho, M.C.; Tomazini, A.; Amaral, D.T.; Murakami, M.T.; Viviani, V.R. Luciferase isozymes from the Brazilian Aspisoma lineatum (Lampyridae) firefly origin of efficient pH-sensitive lantern luciferases from fat body pH-insensitive ancestors (2020), Photochem. Photobiol. Sci., 19, 1750-1764 .
Organisms: Aspisoma lineatum
Natural substrates and products: D-firefly luciferin + O2 + ATP -> firefly oxyluciferin + CO2 + AMP + diphosphate + hv
Substrates and products: D-firefly luciferin + O2 + ATP -> firefly oxyluciferin + CO2 + AMP + diphosphate + hv (the larval fat body isozyme (AL2) displays very slow luminescence kinetics and a pH-insensitive spectrum. The adult lantern isozyme (AL1) displays flash-like kinetics and pH and metal sensitive bioluminescence spectra, and is at least 10 times catalytically more efficient than AL2)
Activators (+): Li2+
Inhibitors (-): Cd2+; Cu2+; Hg2+; Ni2+; Pb2+; Zn2+
KM: 0.003 mM for D-firefly luciferin (pH 8.0, temperature not specified in the publication, isoenzyme AL2); 0.004 mM for ATP (pH 8.0, temperature not specified in the publication, isoenzyme AL1); 0.007 mM for D-firefly luciferin (pH 8.0, temperature not specified in the publication, isoenzyme AL1); 0.007 mM for ATP (pH 8.0, temperature not specified in the publication, isoenzyme AL2)
Source tissue: fat body (AL2 is the larval fat body isozyme); lantern (adult lantern isozyme AL1); larva (AL2 is the larval fat body isozyme)
pH optimum: 8 (isoenzyme AL1 and isoenzyme AL2)
pH range: 7-9 (pH 7.0: about 80% of maximal activity, pH 9.0: about 70% of maximal activity, isoenzyme AL1); 7.5-9.5 (pH 7.5: about 50% of maximal activity, pH 9.5: about 50% of maximal activity, isoenzyme AL2)
Thermal stability: 37 °C (half-life: 48 h, isoenzyme AL2. half-life: 1 h, isoenzyme AL1); 50 °C (half-life: 3 h, isoenzyme AL2); 60 °C (half-life: 10 min, isoenzyme AL2)
Cloning: expression in Escherichia coli BL21
Names used: AL1 (adult lantern isozyme); AL2 (larval fat body isozyme)

Jazayeri, F.S.; Amininasab, M.; Hosseinkhani, S. Structural and dynamical insight into thermally induced functional inactivation of firefly luciferase (2017), PLoS ONE, 12, e0180667 .
Organisms: Photinus pyralis
Protein: P08659
Natural substrates and products: D-firefly luciferin + O2 + ATP -> firefly oxyluciferin + CO2 + AMP + diphosphate + hv
Substrates and products: D-firefly luciferin + O2 + ATP -> firefly oxyluciferin + CO2 + AMP + diphosphate + hv (molecular dynamic is utilized to simulate free luciferase in explicit solvent at normal and at temperature above its Tm. The results of simulations are analyzed in order to evaluate the structural and dynamical properties of the enzyme)
Function: physiological function (luciferase is the key component of light production in bioluminescence process)
Application: biotechnology (extensive and advantageous application of this enzyme in biotechnology is restricted due to its low thermal stability)